PDZD11: pathway-derived functional interactions
Reactome functional interaction network. Organism: Homo sapiens.

PDZD11 acts on [catalysis] ATOX1.
PDZD11 is functionally linked, without direction, to [same complex] ATP7A, SLC5A6.